Human activated protein C, freeze-dried concentrated
KEGG drug D08796
Also called: Human protein C, freeze-dried concentrated; Anact C (TN); Ceprotin (TN)

[Efficacy]
* Antithrombotic, Replenisher (protein C)

[Classification]
* Anatomical Therapeutic Chemical (ATC) classification > B BLOOD AND BLOOD FORMING ORGANS > B01 ANTITHROMBOTIC AGENTS > B01A ANTITHROMBOTIC AGENTS > B01AD Enzymes > B01AD12 Protein C
* USP drug classification > Blood Products and Modifiers > Blood Component Deficiency/ Replacement > Blood Component Deficiency/ Replacement, Thrombosis > Protein C concentrate (Human)
* Therapeutic category of drugs in Japan > 6  Agents against pathologic organisms and parasites > 63  Biological preparations > 634  Human blood preparations > 6343  Plasma preparations
* New drug approvals in Europe [br08329.html] > European public assessment reports (EPAR) authorised medicine
* New drug approvals in Japan [br08318.html] > Drugs with new active ingredients

[Comment]
* See Protein C
* Therapeutic category: 6343
* ATC code: B01AD12
* Product: D08796<JP>

[Cross-references]
* PubChem: 96025479
